Regulon: FabT regulon
Organism: Streptococcus pneumoniae TIGR4
Source: RegPrecise 3
Regulator type: Transcription factor
Regulation mode: repressor
Size: 13 genes in 3 operons
Method: comparative genomics reconstruction; positions are relative to the first gene's start codon
Biological process: Fatty acid biosynthesis
Effector: Long-chain acyl-ACP
Regulator family: MarR
Regulator locus tag: SP_0416
Regulog: FabT - Streptococcaceae

Regulated operons:
Operon fabM
  Site: ACTTTGACAGTGAAATA at -166 (score 5.1)
  fabM (SP_0415): enoyl-CoA hydratase
Operon fabK-fabD-fabG-fabF-accB-fabZ-accC-accD-accA
  Site: AGTTTGACTGTCAAATT at -63 (score 6.1)
  fabK (SP_0419): Enoyl-[acyl-carrier-protein] reductase [FMN] (EC 1.3.1.9)
  fabD (SP_0420): Malonyl CoA-acyl carrier protein transacylase (EC 2.3.1.39)
  fabG (SP_0421): 3-oxoacyl-[acyl-carrier protein] reductase (EC 1.1.1.100)
  fabF (SP_0422): 3-oxoacyl-[acyl-carrier-protein] synthase, KASII (EC 2.3.1.41)
  accB (SP_0423): Biotin carboxyl carrier protein of acetyl-CoA carboxylase (EC 6.4.1.2)
  fabZ (SP_0424): (3R)-hydroxymyristoyl-[acyl carrier protein] dehydratase (EC 4.2.1.-)
  accC (SP_0425): Biotin carboxylase of acetyl-CoA carboxylase (EC 6.3.4.14)
  accD (SP_0426): Acetyl-coenzyme A carboxyl transferase beta chain (EC 6.4.1.2)
  accA (SP_0427): Acetyl-coenzyme A carboxyl transferase alpha chain (EC 6.4.1.2)
Operon fabT-fabH-acpP
  Site: GTTTTGATTGTAAAAGT at -43 (score 5.2)
  fabT (SP_0416): Fatty acid biosynthesis transcriptional regulator FabT, MarR family
  fabH (SP_0417): 3-oxoacyl-[acyl-carrier-protein] synthase, KASIII (EC 2.3.1.41)
  acpP (SP_0418): Acyl carrier protein
